Maternal immune activation: implications for neuropsychiatric disorders
Maternal immune activation: implications for neuropsychiatric disorders. Myka L. Estes, et al. Science. ;353(6301):772-777. PMC5650490, F2

Aberrations in the microbiome following MIA can lead to altered development of peripheral immunity, which in turn leads to alterations in brain development. Deficits in long-range connections between brain regions implicated in SZ and ASD, including the hippocampus (HC), prefrontal cortex (PFC), the anterior cingulate cortex (ACC), the orbitofrontal cortex (OFC) and the amygdala (AM) have been reported in MIA(, , ). Specific alterations in activity of glutamatergic neurons in the cortex caused by decreased function of dopaminergic neurons in the ventral tegmental area (VTA) and decreased GABAergic input also occurs in SZ and ASD as well as the MIA models(, , ). Changes in expression of immune molecules in the brain and even at synapses, including cytokines and MHCI molecules, alters synaptic plasticity and function, and contributes to the changes in circuitry and connectivity between brain regions that characterize these disorders(). Finally, alterations in immune and neuronal signaling due to MIA may converge upon the mammalian target of rapamycin (mTOR) pathway, which regulates synapse formation, growth, translation, survival, and autophagy().

Possible Mus musculus genes, matched automatically to the figure's text: Mia, Hc, Pv, Acc, da, am
